Transport systems of one family in the Transporter Classification Database (Auxiliary transport proteins).

Protein: SGMS1 (Q86VZ5) - Phosphatidylcholine:ceramide cholinephosphotransferase 1 - Homo sapiens (Human)

This is Family 8.A.271 (TC 8.A.271).